MNXR94917: Na+/Isovalerate symport (periplasm)

Reaction: 3-Methylbutanoic acid [side 1] + Na(+) [side 1] = 3-Methylbutanoic acid [side 2] + Na(+) [side 2]
Mass and charge balanced. Transport between compartments.
Compounds:
- 3-Methylbutanoic acid (MNXM1137663; biggM:3mb)
- Na(+) (MNXM27; chebi:29101), Na, charge 1, SMILES [Na+]

The same reaction in each source database:
- BiGG 3MBt4pp (Na+/Isovalerate symport (periplasm)): Sodium [cytosol] + 3-Methylbutanoic acid [cytosol] = Sodium [periplasm] + 3-Methylbutanoic acid [periplasm]
